# cysteinolate racemase
KEGG ortholog K29282
Symbol: claA, cuyC
EC: 5.1.1.27

Reactions catalysed:
- D-Cysteinolate <=> L-Cysteinolate (R13700)

Pathways:
- Cysteine and methionine metabolism (map00270)
- Metabolic pathways (map01100)
